Jerby2010_Liver_Metabolism (BioModels MODEL1009150002): Triacylglycerol Synthesis
Organism: an unnamed organism
10 reactions and 26 genes.

1. phospholipase (LPS4e)
   H2O + phosphatidylglycerol (homo sapiens) => 1 acyl phosphoglycerol + R total 2 position + H+  (extracellular)
   Genes: 50487.1

2. glycerol-3-phosphate acyltransferase (GPAM_hs)
   R total Coenzyme A + Glycerol 3-phosphate => lysophosphatidic acid (homo sapiens) + Coenzyme A  (cytoplasm)
   Genes: 57678.1

3. 1-acylglycerol-3-phosphate O-acyltransferase 1 (AGPAT1)
   R total 2 coenzyme A + lysophosphatidic acid (homo sapiens) => Coenzyme A + phosphatidic acid (homo sapiens)  (cytoplasm)
   Genes: (10555.1) or (137964.1) or (56895.1) or (56894.2) or (56894.1) or (55326.1) or (10554.1)

4. phosphatidic acid phosphatase (PPAP)
   H2O + phosphatidic acid (homo sapiens) => diacylglycerol (homo sapiens) + Phosphate  (cytoplasm)
   Genes: (8612.1) or (8611.1) or (8613.1) or (8611.2)

5. diacylglycerol acyltransferase (DGAT)
   R total 3 Coenzyme A + diacylglycerol (homo sapiens) => Coenzyme A + triacylglycerol (homo sapiens)  (cytoplasm)
   Genes: (8694.1) or (84649.1)

6. lipase (LPS)
   H2O + triacylglycerol (homo sapiens) => R total 3 position + diacylglycerol (homo sapiens) + H+  (cytoplasm)
   Genes: 4023.1

7. lipase (LPS2)
   diacylglycerol (homo sapiens) + H2O => R total + H+ + monoacylglycerol 2 (homo sapiens)  (cytoplasm)
   Genes: 4023.1

8. monoacylglycerol acyltransferase (MOGAT)
   R total Coenzyme A + monoacylglycerol 2 (homo sapiens) => Coenzyme A + diacylglycerol (homo sapiens)  (cytoplasm)
   Genes: (116255.1) or (80168.1)

9. lipase (LPS3)
   H2O + monoacylglycerol 2 (homo sapiens) => R total 2 position + Glycerol + H+  (cytoplasm)
   Genes: (11343.1) or (11343.2)

10. lipase (LPSe)
   H2O + triacylglycerol (homo sapiens) => R total 3 position + diacylglycerol (homo sapiens) + H+  (extracellular)
   Genes: (3990.1) or (9388.1) or (5407.1) or (8513.1) or (5408.1) or (5406.1)

Genes: 8694.1, 84649.1, 8612.1, 8611.1, 8613.1, 8611.2, 10555.1, 137964.1, 56895.1, 56894.2, 56894.1, 55326.1, 10554.1, 116255.1, 80168.1, 50487.1, 4023.1, 57678.1, 11343.1, 11343.2, 3990.1, 9388.1, 5407.1, 8513.1, 5408.1, 5406.1